PCNT: innate immunity interactions
Curated in InnateDB. Organism: Homo sapiens.

- SUZ12 interacts with PCNT (physical association). anti bait coimmunoprecipitation, epithelial cell, prostate gland, PMID 24457600; affinity chromatography technology, PMID 24457600